Compound: Flavonol 7-O-beta-D-glucoside
KEGG compound C15580

[Properties]
- Formula: C21H20O9
- Exact mass: 416.1107
- Mol weight: 416.38

[Reactions]
- UDP-glucose + Flavonol <=> UDP + Flavonol 7-O-beta-D-glucoside (R07338, EC 2.4.1.237)

[Classification]
- Glycosides > O-glycosides > Flavonoid glycosides > Flavones and flavonols

[Comment]
- Generic compound in reaction hierarchy

[Cross-references]
- PubChem: 17396572
- NIKKAJI: J2.795.023J
